EC 3.4.22.61: caspase-8

Reaction catalysed:
- Strict requirement for Asp at position P1 and has a preferred cleavage sequence of (Leu/Asp/Val)-Glu-Thr-Asp-|-(Gly/Ser/Ala)
Other names: apoptotic cysteine protease; apoptotic protease Mch-5; CAP4; CASP-8; FADD-homologous ICE/CED-3-like protease; FADD-like ICE; FLICE; ICE-like apoptotic protease 5; MACH; mammalian Ced-3 homolog 5; Mch5; MORT1-associated CED-3 homolog
Comments:
- Caspase-8 is an initiator caspase, as are caspase-2 (EC 3.4.22.55), caspase-9 (EC 3.4.22.62) and caspase-10 (EC 3.4.22.63).
- Apical activator of the extrinsic (death receptor) apoptosis pathway, triggered by death receptor ligation.
- Contains two tandem death effector domains (DEDs) in its N-terminal prodomain, which play a role in procaspase activation.
- Linked to cell surface death receptors such as Fas.
- When Fas is aggregated by the Fas ligand, procaspase-8 is recruited to the death receptor where it is activated.
- Has a preference for Glu at P3 and prefers small residues, such as Gly, Ser and Ala at the P1' position.
- Has very broad P4 specificity, tolerating substrates with Asp, Val or Leu in this position.
- Endogenous substrates for caspase-8 include procaspase-3, the pro-apoptotic Bcl-2 family member Bid, RIP, PAK2 and the caspase-8 activity modulator FLIPL.
- Belongs to peptidase family C14.
Class: Hydrolases (EC 3.-.-.-) > Acting on peptide bonds (peptidases) (EC 3.4.-.-) > Cysteine endopeptidases (EC 3.4.22.-)

Swiss-Prot proteins (5 in 5 organisms):
- Drosophila melanogaster (Fruit fly): Dredd (Q8IRY7)
- Drosophila pseudoobscura pseudoobscura (Fruit fly): Dredd (Q29IM7)
- Homo sapiens (Human): CASP8 (Q14790)
- Mus musculus (Mouse): Casp8 (O89110)
- Rattus norvegicus (Rat): Casp8 (Q9JHX4)
